TNFSF15: pathway-derived functional interactions
Reactome functional interaction network. Organism: Homo sapiens.

- TNFSF15 is functionally linked, without direction, to [same complex, shared input] TNFRSF25, TNFRSF6B.